Drug: Isopropylantipyrine, allyl isopropyl acetyl urea, phenacetin and caffeine
KEGG drug D03980
Also called: Saridon (TN)

Properties
Component: Isopropylantipyrine, Allyl isopropyl acetyl urea, Phenacetin, Caffeine

Efficacy
Analgesic

Classification
Anatomical Therapeutic Chemical (ATC) classification > N NERVOUS SYSTEM > N02 ANALGESICS > N02B OTHER ANALGESICS AND ANTIPYRETICS > N02BB Pyrazolones > N02BB54 Propyphenazone, combinations excl. psycholeptics
Anatomical Therapeutic Chemical (ATC) classification > N NERVOUS SYSTEM > N02 ANALGESICS > N02B OTHER ANALGESICS AND ANTIPYRETICS > N02BE Anilides > N02BE53 Phenacetin, combinations excl. psycholeptics

Comment
ATC code: N02BB54 N02BE53

Cross-references
PubChem: 17397994
